A compound

Properties:
  Formula: C16H12O7
  Exact mass: 316.0583
  Mol weight: 316.26

Reactions:
  S-Adenosyl-L-methionine + Tricetin <=> S-Adenosyl-L-homocysteine + this compound (R09612, EC 2.1.1.169, 2.1.1.175)
  S-Adenosyl-L-methionine + this compound <=> S-Adenosyl-L-homocysteine + Tricin (R09613, EC 2.1.1.169, 2.1.1.175)

Classification:
  Lipids > PK  Polyketides > PK12 Flavonoids > PK1211 Flavones and Flavonols

The compound described above: 3'-O-Methyltricetin
KEGG compound C19739
Also called: Selagin; Tricetin 3'-methyl ether

Cross-references:
  PubChem: 135626206
  KNApSAcK: C00034728
